Pyruvate fermentation to lactate in Borreliella burgdorferi (strain ATCC 35210 / DSM 4680 / CIP 102532 / B31) (Borrelia burgdorferi)

Class: Fermentation

Sub-pathway: (S)-lactate from pyruvate
Step 1 of 1: L-lactate dehydrogenase, gene ldh (BB_0087), UniProt O51114, EC 1.1.1.27
  (S)-lactate + NAD(+) = pyruvate + NADH + H(+) [RHEA:23444]
  Regulation: Allosterically activated by fructose 1,6-bisphosphate (FBP).
  Location: Cytoplasm
  Function: Catalyzes the conversion of lactate to pyruvate.
  Evidence for the pathway: by sequence model
